DYNC1I2 (dynein, cytoplasmic 1, intermediate chain 2)
Signalling relations curated in SPIKE. Organism: Homo sapiens.

Upstream: ATM regulates (effect not stated) DYNC1I2 by phosphorylation [Matsuoka 2007, PMID 17525332]
Interacts with: DLC1 (IP) [PMID 17353931]; DYNLT3 (IP) [PMID 16189514]; DCTN1 (IP) [PMID 16189514]; DYNLL1 (Y2H) [PMID 17145710, 17353931]